MNXR117727: reaction in the MetaNetX namespace

Reaction: H(+) (MNXM1) + 3beta-hydroxyandrost-5-en-17-one (MNXM731293) + NADPH (MNXM738702) = NADP(+) (MNXM5) + androsterone (MNXM730462)
Mass and charge balanced.
EC numbers: 1.3.1

The same reaction in each source database:
- MetaCyc RXN-12742: androsterone + NADP+ = 3-beta-hydroxyandrost-5-en-17-one + NADPH + H+
- ModelSEED rxn43917: NADP + Androsterone = NADPH + H+ + DHA
